Pathway figure: Integration of various signaling pathways with ABA signaling
Paper: Integration of Abscisic Acid Signaling with Other Signaling Pathways in Plant Stress Responses and Development. Manu Kumar, et al. Plants (Basel). 2019 Dec;8(12):592. PMC6963649, F3

Caption: Integration of various signaling pathways with ABA signaling. ABA signaling plays a central role in regulating different developmental processes, including stress responses, as is evident from its interactions with calcium (Ca2+), jasmonic acid (JA), salicylic acid (SA), brassinosteroid (BR), ethylene (ET), and MAP kinase (MAPK) signaling pathway members.
